R-2-Haloacids (cpd28019) in ModelSEED biochemistry

formula C2H2O2R2, charge 0; SMILES *C(*)C(=O)O

Synonyms: an (R)-2-haloacid; an (R)-2-halocarboxylate

MetaCyc R-2-Haloacids

Consumed in:
- H2O + R-2-Haloacids <=> Halides + S-2-Hydroxyacids1 (rxn18915, EC 3.8.1.10)
- H2O + R-2-Haloacids <=> Halides + R-2-Hydroxyacids (rxn24143, EC 3.8.1.11)
- H2O + R-2-Haloacids <=> H+ + Halide + (R)-2-Hydroxyacid (rxn42113, EC 3.8.1.11)
- H2O + R-2-Haloacids <=> H+ + Halide + S-2-Hydroxyacids1 (rxn44851, EC 3.8.1.9)